BAR1 (SGD:S000001277)
Organism: Saccharomyces cerevisiae S288C
Type: Gene Ontology causal activity model

Annotated activities:
- BAR1 has aspartic-type endopeptidase activity; input MF(ALPHA)1 [direct assay: PMID 9249020]
- BAR1 acts in peptide catabolic process (input MF(ALPHA)1) [direct assay: PMID 9249020]
- BAR1 acts in cellular response to pheromone (part of conjugation with cellular fusion) [direct assay: PMID 6345506]
Other statements:
- BAR1 (located in cell periphery) [high throughput direct assay: PMID 26928762]
- BAR1 (located in extracellular region) [direct assay: PMID 3124102]
- BAR1 (located in fungal-type cell wall) [direct assay: PMID 10438739]